Relations of Homo sapiens GNMT in PathBank, through Pathway Commons
These relations were computed from reaction records, so a cited paper may support only one of the underlying steps.

GNMT catalyses a step that follows the step catalysed by ANPEP [PMID 10843803, 11810299, 12675513]; AS3MT; ASMT; CARNMT1; CASP7; COMT; INMT; NNMT; PEMT; PNMT; TPMT.
GNMT catalyses a step that precedes the step catalysed by AHCY [PMID 1711890, 2596825, 7305945, 9586999, 10843803, 11810299 and 4 more]; AMD1; AS3MT; ASMT; BAAT; CARNMT1; COMT; INMT; NNMT; PEMT; PNMT; TPMT.